Sorbitol Biosynthesis (MetaCyc pathway class)

ModelSEED biochemistry holds 6 reactions in this class.

Broader classes: Sugar Alcohol Biosynthesis; Sugar Derivative Biosynthesis; Secondary Metabolite Biosynthesis

Pathways whose reactions all fall in this class (3):
- D-gluconate degradation (1 reactions)
- D-sorbitol biosynthesis I (3 reactions)
- sorbitol biosynthesis II (3 reactions)